One subsystem of iEK1008, a genome-scale metabolic model of Mycobacterium tuberculosis H37Rv: 1 reaction and 1 gene.

1. Trans-aconitate methyltransferase, EC 2.1.1.144
   Trans-Aconitate + S-Adenosyl-L-methionine -> E-3-carboxy-2-pentenedioate 6-methyl ester + S-Adenosyl-L-homocysteine  (cytosol)
   Genes: tam [Rv0294]
   Rhea 14971, 14970; KEGG R05763; MetaNetX MNXR95383

Subsystem: Unassigned